Functional organization of autonomic pathways controlling the pupil
Functional Organization of the Sympathetic Pathways Controlling the Pupil: Light-Inhibited and Light-Stimulated Pathways. Elemer Szabadi. Front Neurol. 2018;9:1069. PMC6305320, F1

Functional organization of autonomic pathways controlling the pupil. The encircled areas represent nuclei and ganglia. Retinoreceptive light-sensitive relay nuclei (yellow): SCN (suprachiasmatic nucleus); pretectum. Retinoreceptice light-sensitive premotor autonomic nuclei (green): parasympathetic–OPN (olivary pretectal nucleus); sympathetic–DRN (dorsal raphe nucleus). Premotor autonomic nuclei (blue): PVN (paraventricular nucleus); LC (locus coeruleus). Preganglionic nuclei (purple): parasympathetic–EW (Edinger-Westphal nucleus); sympathetic–IML (intermedio-lateral column). Integrative relay nuclei (white): DMH (dorso-medial hypothalamus); PAG (periaqueductal gray. Autonomic ganglia (pink): sympathetic–SCG (superior cervical ganglion); parasympathetic–GC (ganglion ciliare). Connections are shown by arrows: red-excitatory; blue-inhibitory. Neurotransmitters: Glu (glutamate); GABA (y-amino-butyric acid); Ox (orexin); VP (vasopressin); NA (noradrenaline); ACh (acetylcholine). Adrenoceptors (postsynaptic): α1 (excitatory); β1 (excitatory). There are 5 light-modulated autonomic pathways: () parasympathetic (light-stimulated): OPN → EW → GC → sphincter pupillae muscle; () sympathetic (light-inhibited): pretectum → PAG → sympathetic premotor nuclei (PVN, LC, DR) → IML → SCG → dilator pupillae muscle; () sympathetic (light-inhibited): SCN → PVN → IML → SCG → dilator pupillae muscle; () sympathetic (light-stimulated): SCN → DMH → LC → IML → SCG → dilator pupillae muscle; () sympathetic (light-stimulated): DR → IML → SCG → dilator pupillae muscle. Please note overlap of pathway 3 with control of melatonin synthesis. See text for details.
